1-methylxanthine
Sus scrofa, Comparative Toxicogenomics Database, MeSH C053085

Effects on cell and tissue processes:
- [Bungarotoxins affects metabolic process] which results in decreased abundance of 1-methylxanthine, in Serum (PMID 34343594)
